Increase, Caspase transcription leads to Increase, Oocyte apoptosis
Key event relationship 2103, AOP-Wiki
Upstream event: Increase, Caspase transcription
Downstream event: Increase, Oocyte apoptosis

Part of:
- DNA methyltransferase inhibition leading to population decline (1) (AOP 336)
- DNA methyltransferase inhibition leading to population decline (3) (AOP 338)